Organism: Brucella abortus (strain S19)

Sub-pathway: CTP from UDP
Step 2 of 2: CTP synthase, gene pyrG (BAbS19_I10750), UniProt B2S5Y5, EC 6.3.4.2
  UTP + L-glutamine + ATP + H2O = CTP + L-glutamate + ADP + phosphate + 2 H(+) [RHEA:26426]
  L-glutamine + H2O = L-glutamate + NH4(+) [RHEA:15889]
  UTP + NH4(+) + ATP = CTP + ADP + phosphate + 2 H(+) [RHEA:16597]
  Regulation: Allosterically activated by GTP, when glutamine is the substrate; GTP has no effect on the reaction when ammonia is the substrate. The allosteric effector GTP functions by stabilizing the protein conformation that binds the tetrahedral intermediate(s) formed during glutamine hydrolysis. Inhibited by the product CTP, via allosteric rather than competitive inhibition.
  Function: Catalyzes the ATP-dependent amination of UTP to CTP with either L-glutamine or ammonia as the source of nitrogen. Regulates intracellular CTP levels through interactions with the four ribonucleotide triphosphates.
  Evidence for the pathway: by sequence model

Pathway: CTP biosynthesis via de novo pathway (pyrimidine metabolism) in Brucella abortus (strain S19).
